Glycolysis classical (SABIO-RK pathway)

1. ITP + D-Fructose 6-phosphate <-> IDP + D-Fructose 1,6-bisphosphate
   6-phosphofructokinase (EC 2.7.1.11): Escherichia coli pfkB (P06999); Homo sapiens PFKP (Q01813); Musa acuminata; Oryctolagus cuniculus PFKM (P00511); Rattus norvegicus
   activators (+): K+; NH4+
   inhibitors (-): Citrate
   cofactors: Mg2+; Mn2+
2. Pyruvate + ITP <-> Phosphoenolpyruvate + IDP
   pyruvate kinase (EC 2.7.1.40): Brassica napus; Chlamydia trachomatis pyk (B0B7Q0); Corynebacterium glutamicum pyk (Q46078); Escherichia coli pykF (P0AD61); Oryctolagus cuniculus PKM (P11974); Streptococcus mutans; Streptococcus sanguis; Synechococcus elongatus
   activators (+): Fructose 1,6-bisphosphate; Glucose 6-phosphate
   cofactors: K+; Mg2+
3. Pyruvate + GTP <-> Phosphoenolpyruvate + GDP
   pyruvate kinase (EC 2.7.1.40): Chlamydia trachomatis pyk (B0B7Q0); Corynebacterium glutamicum pyk (Q46078); Escherichia coli pykF (P0AD61); Lactococcus lactis subsp. lactis pyk (Q07637); Oryctolagus cuniculus PKM (P11974); Spinacia oleracea; Streptococcus mutans; Streptococcus sanguis; Synechococcus elongatus
   activators (+): Fructose 1,6-bisphosphate; Glucose 6-phosphate
   cofactors: K+; Mg2+
4. Pyruvate + ATP <-> Phosphoenolpyruvate + ADP
   pyruvate kinase (EC 2.7.1.40): Amycolatopsis methanolica A0A076MW80; Arabidopsis thaliana PKP3 (Q93Z53), PKP2 (Q9FLW9), PKP1 (Q9LIK0); Bos taurus PKM (B3IVN4), PKLR (Q1JPG7); Brassica napus; Canis familiaris; Chlamydia trachomatis pyk (B0B7Q0); Columba livia; Coprinopsis lagopus; Corynebacterium glutamicum pyk (Q46078); Cupriavidus necator; Escherichia coli pykF (P0AD61); Homo sapiens PKM (P14618), PKLR (P30613); Lactococcus lactis subsp. cremoris pyk (A2RKA3); Lactococcus lactis subsp. lactis pyk (Q07637); Mucor rouxii; Mus musculus Pkm (P52480), Pklr (P53657); Mustela vison; Oryctolagus cuniculus PKM (P11974); Plasmodium falciparum; Rattus norvegicus Pklr (B1WBN9), Pkm (P11980), Pklr (P12928); Ricinus communis Q43117; Saccharomyces cerevisiae CDC19 (P00549), PCK1 (P10963), PYK2 (P52489); Saccharomyces pastorianus; Schistosoma mansoni; Spinacia oleracea; Streptococcus mutans; Streptococcus sanguis; Synechococcus elongatus; Toxoplasma gondii; Trachemys scripta; Trichomonas vaginalis TVAG_015950 (A2DP65), TVAG_373720 (A2FQR3); Trypanosoma brucei PYK1 (P30615), PYK2 (P30616); Trypanosoma cruzi; Ustilago maydis UMAG_00157 (A0A0D1E735); Zapus hudsonius; Zymomonas mobilis ZMO0152 (Q5NR78)
   activators (+): 2,3-Bisphosphoglycerate; 2-(2-Cyanoethenyl)-3-(1-pyrrolyl)-4,6-dimethylthieno[2,3-b]pyridine; 2-Deoxy-D-glucose 6-phosphate; 2-Deoxy-D-ribose 5-phosphate; 2-Hydroxy-5-(pyrimidine-4-yl)-6-[4-(trifluoromethyl)phenyl]-3-pyridinecarbonitrile; 5-Phospho-alpha-D-ribose 1-diphosphate; 6-Phosphogluconate; AMP; Aspartate; Citrate; Co2+; D-Arabinose 5-phosphate; D-Erythrose 4-phosphate; D-Fructose 1,6-bisphosphate; D-Fructose 6-phosphate; D-Galactose 6-phosphate; D-Glucosamine 6-phosphate; D-Glucose 6-phosphate; D-Mannose 6-phosphate; D-Ribose 1,5-bisphosphate; D-Ribose 5-phosphate; D-Ribulose 5-phosphate; D-Sedoheptulose 1,7-bisphosphate; D-Sedoheptulose 7-phosphate; D-Tagatose 1,6-bisphosphate; D-Tagatose 6-phosphate; D-Xylulose 5-phosphate; FDP; Fructose 1,6-bisphosphate; Fructose 1-phosphate; Fructose 2,6-bisphosphate; Fructose 6-phosphate; Glucose 1,6-bisphosphate; Glucose 1-phosphate; Glucose 6-phosphate; Glyceraldehyde 3-phosphate; Glycerate 3-phosphate; Glycerone phosphate; L-Aspartate; Mg2+; Mn2+; Phosphate; Ribose 5-phosphate; Ribulose 1,5-bisphosphate; alpha-Glycerol phosphate
   inhibitors (-): (E)-3-Cyanophosphoenolpyruvate; (E)-Phosphoenol-2-ketobutyrate; (Z)-Phosphoenol-2-ketobutyrate; 1-Hydroxycyclopropane carboxylic acid; 2,3-Bisphosphoglycerate; 2-Oxoglutarate; 2-Phospho-D-glycerate; 2-Phosphoglycolate; 3'-Isopropyl-3,5-diiodo-L-thyronine; 3,3'5-Triiodothyropropionic acid; AMP; Alanine; Ba2+; Ca2+; Chloroquine; Citrate; CrATP; Cu2+; D-Phospholactate; Diphosphate; Fructose 1,6-bisphosphate; GTP; Glutamate; Glycerate 3-phosphate; Hycanthone; Isocitrate; L-Alanine; L-Glutamate; L-Phenylalanine; L-Phospholactate; L-Thyroxine; Malate; Maleate; Mg2+; NaCl; Ni2+; Oxalate; Phenethylbiguanide; Phenylalanine; Phosphate; Potassium sulfate; Quercetin; Rutin; Triiodothyronine; Tromethamine; Zn2+
   cofactors: Co2+; Fructose 1,6-bisphosphate; Glucose 6-phosphate; K+; Mg2+; Mn2+; NH4+
5. Pyruvate <-> CO2 + Acetaldehyde
   pyruvate decarboxylase (EC 4.1.1.1): Acetobacter pasteurianus pdc (Q8L388); Oryza sativa PDC2 (A2XFI3); Saccharomyces cerevisiae PDC1 (P06169), PDC5 (P16467), PDC6 (P26263); Sarcina ventriculi ipdC_2 (Q93EN4); Scheffersomyces stipitis; Triticum aestivum; Zea mays; Zymobacter palmae pdc (Q8KTX6); Zymomonas mobilis pdc (P06672)
   indolepyruvate decarboxylase (EC 4.1.1.74): Enterobacter cloacae ipdC (P23234)
   benzoylformate decarboxylase (EC 4.1.1.7): Pseudomonas putida mdlC (P20906)
   phosphonopyruvate decarboxylase (EC 4.1.1.82): Bacteroides fragilis
   activators (+): ADP; ATP; Mg2+
   inhibitors (-): 2-p-Toluidinonaphthalene-6-sulfonate; AMP; Cl-; K+; Phosphate
   cofactors: Mg2+; Thiamine diphosphate
6. Pyruvate + dATP <-> Phosphoenolpyruvate + dADP
   pyruvate kinase (EC 2.7.1.40): Oryctolagus cuniculus PKM (P11974)
   cofactors: Mg2+
7. Pyruvate + UTP <-> Phosphoenolpyruvate + UDP
   pyruvate kinase (EC 2.7.1.40): Brassica napus; Chlamydia trachomatis pyk (B0B7Q0); Escherichia coli pykF (P0AD61); Spinacia oleracea; Streptococcus mutans; Streptococcus sanguis; Synechococcus elongatus
   activators (+): Fructose 1,6-bisphosphate; Glucose 6-phosphate
   cofactors: K+; Mg2+
8. Pyruvate + CTP <-> Phosphoenolpyruvate + CDP
   pyruvate kinase (EC 2.7.1.40): Brassica napus; Chlamydia trachomatis pyk (B0B7Q0); Escherichia coli pykF (P0AD61); Homo sapiens; Spinacia oleracea; Synechococcus elongatus
   activators (+): Fructose 1,6-bisphosphate
   cofactors: K+; Mg2+
9. ATP + Glucose <-> ADP + Glucose 6-phosphate
   hexokinase (EC 2.7.1.1): Ascaris suum Q6SYC5; Aspergillus niger hxk (O93964); Bos taurus HK1 (P27595); Canis familiaris; Entamoeba histolytica HXK1 (Q27647); Homo sapiens HK1 (P19367); Leishmania mexicana HK (Q4VT68); Mus musculus Hk2 (O08528), Hk1 (P17710); Oncorhynchus mykiss; Oryctolagus cuniculus; Plasmodium falciparum HK (Q02155); Rattus norvegicus Gck (P17712), Hk2 (P27881); Saccharomyces cerevisiae HXK1 (P04806), HXK2 (P04807); Schistosoma mansoni Q26609; Toxoplasma gondii HXK (Q969A8); Triticum aestivum Q52QT9; Ustilago maydis
   glucokinase (EC 2.7.1.2): Bufo marinus; Escherichia coli glk (P0A6V8); Geobacillus stearothermophilus; Rattus norvegicus Gck (P17712), Gckr (Q07071); Saccharomyces cerevisiae GLK1 (P17709); Streptococcus mutans; Sus scrofa
   glucokinase (EC 2.7.1.1 2.7.1.2): Rattus norvegicus
   N-acetylglucosamine kinase (EC 2.7.1.59): Escherichia coli nagK (P75959)
   activators (+): Phosphate
   inhibitors (-): 1,5-Anhydro-D-glucitol 6-phosphate; 1,5-Anhydroglucitol 6-phosphate; 2-Phospho-D-glycerate; AMP; Citrate; Cu2+; D-Erythrose 4-phosphate; D-Glyceraldehyde 3-phosphate; D-Mannose; D-Ribose 5-phosphate; D-Ribulose 5-phosphate; D-Xylose; D-Xylulose 5-phosphate; Diphosphate; Fructose; Fructose 6-phosphate; Glucose 1,6-diphosphate; Glycerate 3-phosphate; Glycerone phosphate; Hycanthone; Mannose 6-phosphate; N-((N-Glycylglycyl)glycyl)-2-amino-2-deoxy-D-glucose; N-(6-Aminohexanoyl)-2-amino-2-deoxy-D-glucose; N-(Glycylglycyl)-2-amino-2-deoxy-D-glucose; N-Acetylglucosamine; S-Nitrosoglutathione; alpha-D-Mannoheptulopyranose
   cofactors: Mg2+
10. NAD+ + Ethanol <-> NADH + H+ + Acetaldehyde
   alcohol dehydrogenase (EC 1.1.1.1): Acetobacter pasteurianus; Coturnix coturnix japonica ADH1 (P19631); Cupriavidus necator; Danio rerio adh8a (Q6P0S5); Desulfovibrio gigas Q9R593; Drosophila lebanonensis Adh (P10807); Drosophila melanogaster Adh (P00334); Equus caballus P00327, P00328; Homo sapiens ADH1B (P00325), ADH1C (P00326), ADH1A (P07327), ADH4 (P08319), ADH5 (P11766); Kluyveromyces lactis ADH3 (P49384); Lactococcus lactis subsp. cremoris; Lactococcus lactis subsp. lactis; Macaca mulatta ADH1A (P28469); Mesocricetus auratus; Moraxella sp. P81786; Mus musculus Adh1 (P00329), Adh4 (Q9QYY9); Phaseolus vulgaris; Rattus norvegicus Adh5 (P12711); Saccharomyces cerevisiae ADH1 (P00330), ADH4 (P10127), ADH5 (P38113); Saimiri sciureus; Struthio camelus ADH4 (P80468); Sulfolobus solfataricus adh (P39462); Zea mays
   carbonyl reductase (NADPH) (EC 1.1.1.184): Cavia porcellus
   S-(hydroxymethyl)glutathione dehydrogenase (EC 1.1.1.284): Homo sapiens ADH5 (P11766)
   methanol dehydrogenase (EC 1.1.1.244): Bacillus methanolicus mdh (P31005), act (Q8KP10)
   activators (+): Mg2+; Octanoate
   inhibitors (-): 1,10-Phenanthroline; 2-Chloroethanol; 3-Acetylpyridine-adenine dinucleotide; 5alpha-Androstane-17beta-ol-3-one; ADP; ADPribose; AMP; ATP; Biochanin; Daidzein; Fomepizole; Genistein; Isobutyramide; Octanoate; Pyrazole; Testosterone; Tetramethylen sulfoxide; Tetramethylene sulfoxid; Trifluoroethanol; o-Phenantroline
   cofactors: Mg2+; Zn2+
11. UTP + D-Fructose 6-phosphate <-> UDP + D-Fructose 1,6-bisphosphate
   6-phosphofructokinase (EC 2.7.1.11): Escherichia coli pfkB (P06999); Geobacillus stearothermophilus pfkA (P00512); Musa acuminata
   cofactors: Mg2+; Mn2+
12. D-Fructose 1-phosphate <-> Glycerone phosphate + D-Glyceraldehyde
   fructose-bisphosphate aldolase (EC 4.1.2.13): Ceratitis capitata; Drosophila melanogaster; Escherichia coli; Helix pomatia; Homo sapiens ALDOA (P04075), ALDOB (P05062), ALDOC (P09972); Lampetra japonica P53445, P53446; Micrococcus aerogenes; Oryctolagus cuniculus ALDOA (P00883), ALDOB (P79226); Pisum sativum P46256, P46257, Q01516, Q01517; Pyrococcus furiosus fba (P58314); Rattus norvegicus Aldob (P00884), Aldoa (P05065), Aldoc (P09117); Ricinus communis; Spinacia oleracea P16096, P29356; Staphylococcus aureus; Thermococcus kodakaraensis fba (Q8J308); Thermoproteus tenax fba (P58315); Triticum aestivum ald (Q8VWM9); Trypanosoma brucei Tb10.70.1370 (Q38B42); Zea mays P08440
   activators (+): Citrate
   inhibitors (-): ATP
13. 2-Phospho-D-glycerate <-> Phosphoenolpyruvate + H2O
   phosphopyruvate hydratase (EC 4.2.1.11): Actinomyces naeslundii; Bacillus megaterium; Bacillus subtilis eno (P37869); Bos taurus ENO3 (Q3ZC09), ENO1 (Q9XSJ4); Busycon canaliculatum; Canis familiaris Q28226; Entamoeba histolytica ENO (P51555); Escherichia coli eno (P0A6P9); Glycine max Q6RIB7; Homo sapiens ENO1 (P06733), ENO2 (P09104), ENO3 (P13929); Ilyanassa obsoleta; Lactobacillus rhamnosus; Leuconostoc mesenteroides enolA (Q1ET73); Littorina littorea; Macaca mulatta; Mercenaria mercenaria; Mus musculus Eno1 (P17182), Eno2 (P17183); Mytilus edulis; Nucella lapillus; Oncorhynchus keta; Oncorhynchus kisutch; Oryctolagus cuniculus ENO3 (P25704); Planorbis corneus; Plasmodium falciparum ENO (Q27727), ENO (Q8IJN7); Pyrococcus furiosus eno (Q8U477); Rattus norvegicus Eno1 (P04764); Ricinus communis P42896; Saccharomyces cerevisiae ENO1 (P00924), ENO2 (P00925), ERR2 (P0CX11), ERR3 (P42222); Spinacia oleracea eno (Q9LEE0); Streptococcus mutans eno (Q8DTS9); Streptococcus pneumoniae eno (Q97QS2); Streptococcus pyogenes eno (Q5XD01); Streptococcus ratti; Streptococcus salivarius; Streptococcus sanguis A0A024F8D9; Sus scrofa ENO3 (Q1KYT0); Toxoplasma gondii ENO2 (Q9BPL7), ENO1 (Q9UAE6); Trachemys scripta Q9W7L1; Trypanosoma brucei Tb10.70.4740 (Q38BV6); Ustilago maydis UMAG_03356 (A0A0D1E2E4); Xenopus laevis eno1 (P08734); Zymomonas mobilis eno (P33675)
   activators (+): ADP; AMP; Cd2+; Cu2+; Mg2+; Mn2+; Potassium bromide; Zn2+
   inhibitors (-): (E)-Phosphoenol-2-ketobutyrate; (Z)-Phosphoenol-2-ketobutyrate; 1-Hydroxycyclopropane carboxylic acid; 2-Phospho 3-butynoate; 2-Phospho 3-chloro 3-butenoate; 2-Phosphoglycolate; 3-Aminoenolpyruvate 2-phosphate; 3-Chloro 2-phospholactate; ATP; Ca2+; Cd2+; Citrate; Co2+; Cu2+; D-Phospholactate; D-Tartronate semialdehyde phosphate; Diphosphate; Disodium fluorophosphate; F-; I-; Isocitrate; L-Phospholactate; Li+; Mg2+; Mn2+; Na+; NaCl; Ni2+; Nitrate; Perchlorate; Phosphate; Thiocyanate; Zn2+
   cofactors: Co2+; Mg2+; Mn2+; Ni2+; Zn2+
14. 2-Phosphoglycerate <-> Glycerate 3-phosphate
   phosphoglycerate mutase (2,3-diphosphoglycerate-dependent) (EC 5.4.2.11): Amycolatopsis methanolica A0A076MNR5; Equus caballus; Gallus gallus PGAM1 (Q5ZLN1); Homo sapiens PGAM1 (P18669); Rattus norvegicus Pgam2 (P16290); Saccharomyces cerevisiae GPM1 (P00950); Sus scrofa
   phosphoglycerate mutase (2,3-diphosphoglycerate-independent) (EC 5.4.2.12): Entamoeba histolytica
   activators (+): 2,3-Bisphospho-D-glycerate; 2,3-Bisphosphoglycerate; ADP; Mg2+
   inhibitors (-): 2,3-Bisphosphoglycerate; 2-Phosphoglycolate; KCl; Phosphate
   cofactors: 2,3-Bisphosphoglycerate
15. ATP + alpha-D-Glucose <-> alpha-D-Glucose 6-phosphate + ADP
   hexokinase (EC 2.7.1.1): Rattus norvegicus Hk1 (P05708), Hk2 (P27881), Hk3 (P27926); Saccharomyces cerevisiae
   glucokinase (EC 2.7.1.2): Rattus norvegicus; Saccharomyces cerevisiae
16. ATP + D-Glucose <-> ADP + D-Glucose 6-phosphate
   hexokinase (EC 2.7.1.1): Asterias amurensis; Bacteroides fragilis Q64YW5; Bos taurus HK1 (P27595); Botrytis cinerea hxk (A1Z0M7); Candida albicans HXK1 (Q59RW5); Drosophila melanogaster; Entamoeba histolytica HXK1 (Q27647), HXK2 (Q27648); Gallus gallus; Homo sapiens HK1 (P19367), GCK (P35557), HK2 (P52789), HK3 (P52790); Kluyveromyces lactis RAG5 (P33284); Mus musculus; Nicotiana tabacum HXK2 (Q6Q8A5); Oncorhynchus mykiss HK1 (Q5G1T8); Oryctolagus cuniculus; Pisum sativum; Plasmodium falciparum HK (Q02155); Rana catesbeiana; Rattus norvegicus Hk1 (P05708), Hk2 (P27881), Hk3 (P27926); Saccharomyces cerevisiae HXK1 (P04806), HXK2 (P04807); Salmo salar; Schizosaccharomyces pombe hxk2 (P50521); Solanum chacoense; Solanum tuberosum HXK1 (O64390); Sulfolobus tokodaii ST2354 (Q96Y14); Sus scrofa; Thermoproteus tenax hxk (Q7ZAH1); Trypanosoma brucei Tb10.70.5800 (Q38C41), HK (Q95PL2); Trypanosoma cruzi Tc00.1047053508951.20 (Q4D3P5), Tc00.1047053510121.20 (Q4DQ27), HK (Q8ST54)
   glucokinase (EC 2.7.1.2): Acer pseudoplatanus; Aeropyrum pernix glk (Q9YA47); Botrytis cinerea glk (A1Z0M6); Escherichia coli glk (P0A6V8); Homo sapiens GCK (P35557); Lactococcus lactis subsp. lactis glk (Q9CE25); Lysinibacillus sphaericus glck (A0SZU9); Mus musculus; Mycobacterium tuberculosis ppgK (A5U654); Oncorhynchus mykiss GK (O93314); Pisum sativum; Rattus norvegicus Gck (P17712); Saccharomyces cerevisiae GLK1 (P17709); Saccharum officinarum; Salmo salar; Streptococcus pyogenes
   N-acetylglucosamine kinase (EC 2.7.1.59): Escherichia coli nagK (P75959)
   N-acylmannosamine kinase (EC 2.7.1.60): Escherichia coli nanK (P45425)
   fructokinase (EC 2.7.1.4): Escherichia coli mak (P23917)
   allose kinase (EC 2.7.1.55): Escherichia coli alsK (P32718)
   activators (+): 5-({3-isopropoxy-5-[2-(3-thienyl)ethoxy]benzoyl}amino)-1,3,4-thiadiazole-2-carboxylic acid; 6-[(3isobutoxy-5-isopropoxybenzoyl)amino]nicotinic acid; Sorbitol
   inhibitors (-): (3-Bromo-phenyl)-aminomethylene-1,1-bisphosphonate; (9-Ethyl-9H-3-carbazolyl)-aminomethylene-1,1-biphosphonate; 1,5-Anhydro-D-glucitol 6-phosphate; 1,5-Anhydroglucitol 6-phosphate; 2,3-Bisphosphoglycerate; 2-(Pyridin-4-yl)-1-hydroxyethane-1,1-bisphosphonate; 2-Deoxy-D-glucose; 2-Phospho-D-glycerate; ADP; AMP; ATP4-; D-Fructose; D-Fructose 6-phosphate; D-Galactose; D-Glucosamine; D-Glucose 1,6-bisphosphate; D-Lyxose; D-Mannose; D-Xylose; Diphosphate; Fructose 1,6-bisphosphate; Fructose 6-phosphate; Geigerinin; Glycerate 3-phosphate; Glycerone phosphate; Mg2+; N-Acetyl-D-glucosamine; N-Acetylglucosamine; Phosphate; Phosphoenolpyruvate; Reduced glutathione; Stearate; Trehalose 6-phosphate; alpha,beta-Methylene ADP; alpha-D-Mannoheptulopyranose
   cofactors: Magnesium chloride; Mg2+
17. ATP + D-Glucose <-> ADP + Glucose 6-phosphate
   hexokinase (EC 2.7.1.1): Bos taurus; Brugia malayi Bm4678 (Q56VN6); Homo sapiens HK1 (P19367); Rattus norvegicus; Saccharomyces cerevisiae; Schistosoma mansoni Q26609; Schizosaccharomyces pombe hxk1 (Q09756); Trypanosoma cruzi HK (Q8ST54)
   glucokinase (EC 2.7.1.2): Homo sapiens GCK (P35557)
   activators (+): Mg2+
   inhibitors (-): 1,5-Anhydroglucitol 6-phosphate; 6-Aminoglucose; AMP; Diphosphate
18. CTP + D-Fructose 6-phosphate <-> CDP + D-Fructose 1,6-bisphosphate
   6-phosphofructokinase (EC 2.7.1.11): Escherichia coli pfkB (P06999); Geobacillus stearothermophilus pfkA (P00512); Musa acuminata
   cofactors: Mg2+; Mn2+
19. ATP + 3-Phospho-D-glycerate <-> ADP + 3-Phospho-D-glyceroyl phosphate
   phosphoglycerate kinase (EC 2.7.2.3): Abramis brama; Acidovorax facilis; Beta vulgaris; Bos taurus PGK1 (Q3T0P6); Columba livia; Dromaius novae-hollandiae; Entamoeba histolytica EHI_188180 (C4M192); Equus caballus PGK1 (P00559); Escherichia coli pgk (P0A799); Gallus gallus PGK (P51903); Homo sapiens PGK1 (P00558); Lutjanus campechanus; Macropus fuliginosus; Macropus giganteus; Methanothermus fervidus pgk (P20971); Mus musculus Pgk2 (P09041), Pgk1 (P09411); Nitrosolobus multiformis; Nitrosolobus sp.; Nitrosospira sp. cbbK (Q4JDH2), Q4JDH3; Nitrosovibrio sp. cbbK (Q4JDG9), cbbK (Q4JDH0), cbbK (Q4JDH1); Oncorhynchus mykiss; Oryctolagus cuniculus; Ovis aries; Plasmodium falciparum; Pseudocheirus peregrinus; Pyrococcus woesei pgk (P61884); Rattus norvegicus Pgk1 (P16617); Saccharomyces cerevisiae PGK1 (P00560); Salmo trutta; Spinacia oleracea P29409; Sulfolobus solfataricus pgk (P50317); Sus scrofa PGK1 (Q7SIB7); Thermotoga maritima pgk/tpi (P36204); Thylogale billardieri; Trichosurus vulpecula; Turbatrix aceti; Vombatus ursinus; Zymomonas mobilis pgk (P09404)
   phosphoglycerate kinase (GTP) (EC 2.7.2.10): Entamoeba histolytica
   activators (+): Mg2+; Phosphate; Sulfate
   inhibitors (-): 2,3-Bisphosphoglycerate; 2-(p-Sulphophenylazo)-1,8-dihydroxy-3,6,-naphthalene disulphonic acid; AMP; Adenosine; Chloroquine; Hexametaphosphate; Hydroxyethylidene bisphosphonic acid; Iodoacetic acid; Mg2+; Phenylglyoxal; Phosphate; Sulfate
   cofactors: Mg2+
20. D-Fructose 1,6-bisphosphate <-> D-Glyceraldehyde 3-phosphate + Glycerone phosphate
   fructose-bisphosphate aldolase (EC 4.1.2.13): Anoxybacillus gonensis fba (A1YZ23); Arabidopsis thaliana FBA6 (Q9SJQ9); Bacillus methanolicus fbaP (I3DTM2), fbaC (I3EBM6); Bacillus subtilis fbaA (P13243); Bos taurus; Bubalus bubalis; Ceratitis capitata; Chara foetida; Cyanophora paradoxa; Cyprinus carpio; Drosophila melanogaster; Edwardsiella ictaluri fba (O52402); Entamoeba histolytica EHI_098570 (C4LXD7); Escherichia coli fbaA (P0AB71), kbaY (P0AB74); Euglena gracilis alp (Q42728), alc (Q42729); Galdieria sulphuraria; Giardia lamblia fba (O97447); Halothece sp. PCC 7418 K9YER0; Helix pomatia; Homo sapiens ALDOA (P04075), ALDOB (P05062), ALDOC (P09972); Lactococcus lactis subsp. cremoris fbaA (A2RN46); Lactococcus lactis subsp. lactis; Lampetra japonica P53445, P53446; Leishmania mexicana ald (Q9U5N6); Magnaporthe grisea 70-15 MGG_00223 (G4NDL4); Methanocaldococcus jannaschii aroA' (Q57843); Micrococcus aerogenes; Mus musculus Aldoc (P05063), Aldoa (P05064); Mycobacterium tuberculosis fba (P9WQA3); Oryctolagus cuniculus ALDOA (P00883), ALDOB (P79226); Pagrus major; Pisum sativum P46256, P46257, Q01516, Q01517; Plasmodium falciparum FBPA (P14223); Pyrococcus furiosus fba (P58314); Rattus norvegicus Aldoa (P05065), Aldoc (P09117); Ricinus communis; Saccharomyces cerevisiae FBA1 (P14540); Scomber japonicus; Spermophilus lateralis; Spinacia oleracea P16096, P29356; Staphylococcus aureus; Sulfolobus solfataricus fbp (Q980K6); Sus scrofa; Synechocystis sp.; Thermococcus kodakaraensis fba (Q8J308); Thermoproteus tenax fba (P58315); Thermus aquaticus fba (Q9RHA2); Triticum aestivum ald (Q8VWM9); Trypanosoma brucei ALD (P07752), Tb10.70.1370 (Q38B42); Ustilago maydis; Vigna radiata; Zea mays P08440
   tagatose-bisphosphate aldolase (EC 4.1.2.40): Escherichia coli Q1R438; Lactococcus lactis subsp. cremoris Q02VC1
   activators (+): Citrate; Co2+; Mg2+
   inhibitors (-): 1-Hydroxy-2-naphthaldehyde 6-phosphate; 2,5-Anhydro-D-glucitol 1,6-bisphosphate; ADP; AMP; ATP; Ca2+; D-Fructose 2,6-bisphosphate; D-Tagatose 1,6-bisphosphate; Diphosphate; Erythrose-4-phosphate; Ethylenediaminetetraacetic acid; Magnesium chloride; Naphthyl 2,6-bisphosphate; Oxidized glutathione; Phosphate; Phosphoglycoloamidoxime; Phosphoglycolohydrazide; Phosphoglycolohydroxamate; Phosphoglycolosulfamate
   cofactors: Co2+; Zn2+
21. Glycerate 3-phosphate + ATP <-> Glycerate 1,3-bisphosphate + ADP
   phosphoglycerate kinase (GTP) (EC 2.7.2.10): Entamoeba histolytica
   phosphoglycerate kinase (EC 2.7.2.3): Arthrospira platensis; Fasciola hepatica Q45UT3; Geobacillus stearothermophilus pgk (P18912); Hippoglossus hippoglossus; Hippoglossus stenolepis; Homo sapiens PGK1 (P00558); Mus musculus Pgk2 (P09041), Pgk1 (P09411); Oryctolagus cuniculus; Pseudomonas sp. pgk (Q9RBS3); Rattus norvegicus Pgk1 (P16617); Saccharomyces cerevisiae PGK1 (P00560); Spinacia oleracea P29409; Sus scrofa PGK1 (Q7SIB7); Thermoanaerobacterium sp.; Trypanosoma brucei P07377, P08893; Ustilago maydis UMAG_04871 (A0A0D1DSH4); Zymomonas mobilis
   inhibitors (-): (R)-ATP-beta-S; 2-Hydroxy-3-arsonopropionate; 2-Hydroxy-3-phosphonopropionate; 2-Phosphoglycolate; 4-Amino-6-fluoromethyl-1,3-benzenedisulfonamide; 4-Amino-6-heptafluoropropyl-1,3-benzenedisulfonamide; 4-Amino-6-pentafluoroethyl-1,3-benzenedisulfonamide; 4-Amino-6-trichloroethenyl-1,3-benzenedisulfonamide; AMP; Adenine; Adenosine; Chloraminophenamide; CrATP; Diiodosalicylate; Glycerate; Iodosalicylate; Lanthanide; Malonate; N-ethyl 5-phenylisoxazolium 3'-sulfonate; Salicylate; sn-Glycerol 1-phosphate
   cofactors: Ca2+; Mg2+; Mn2+; Zn2+
22. alpha-D-Glucose 6-phosphate <-> beta-D-Fructose 6-phosphate
   glucose-6-phosphate isomerase (EC 5.3.1.9): Rattus norvegicus; Saccharomyces cerevisiae
23. D-Glucose 6-phosphate <-> D-Fructose 6-phosphate
   glucose-6-phosphate isomerase (EC 5.3.1.9): Aeropyrum pernix pgi/pmi (Q9YE01); Archaeoglobus fulgidus; Aspergillus niger pgiA (Q874Q4); Bacillus caldotenax; Bos taurus GPI (Q3ZBD7); Conger conger; Daphnia magna; Entamoeba histolytica C4M7X4; Escherichia coli pgi (P0A6T1); Fundulus heteroclitus; Geobacillus stearothermophilus pgi1 (P13375), pgi2 (P13376); Homo sapiens GPI (P06744); Ictalurus punctatus; Lactobacillus casei; Lactococcus lactis subsp. lactis; Methanocaldococcus jannaschii pgi (Q59000); Methanosarcina mazei; Mus musculus Gpi (P06745); Mycobacterium tuberculosis pgi (A5U0Y6), pgi (P9WN69); Oryctolagus cuniculus GPI (Q9N1E2); Pisum sativum; Plasmodium falciparum GGI.R1 (P18240); Pyrobaculum aerophilum pgi/pmi (Q8ZWV0); Pyrococcus furiosus pgiA (P83194); Rattus norvegicus Gpi (Q6P6V0); Rhizobium meliloti pgiA1 (Q92MQ8); Saccharomyces cerevisiae PGI1 (P12709); Salmonella typhimurium; Spinacia oleracea; Thermococcus litoralis; Thermoplasma acidophilum Ta1419 (Q9HIC2); Trypanosoma brucei PGI (P13377); Trypanosoma cruzi; Ustilago maydis
   activators (+): Mg2+
   inhibitors (-): 1-Deoxy-D-fructose 6-phosphate; 2-Deoxy-2-fluoro-D-glucose 6-phosphate; 2-Deoxy-D-arabino-hexose 6-phosphate; 4-Phospho-D-erythronate; 5-Phospho-D-arabinonohydroxamic acid; 5-Phosphoarabinonate; 6-Phospho-D-gluconate; 6-Phosphogluconate; ADP; AMP; ATP; Arsenate; D-Arabinose 5-phosphate; D-Erythritol 4-phosphate; D-Erythrose 4-phosphate; D-Fructose 2,6-bisphosphate; D-Glucosamine 6-phosphate; D-Sorbitol 6-phosphate; Dimethylglyoxal; Erythrose-4-phosphate; Ethylenediaminetetraacetic acid; Glycerate 3-phosphate; Melarsen oxide; Phenylglyoxal; Phosphate; Phosphoenolpyruvate; Pyridoxal phosphate; Ribose 5-phosphate; Ribulose 5-phosphate; Sorbitol 6-phosphate; Suramin
   cofactors: Fe2+; Mn2+; Ni2+; Zn2+
24. D-Glyceraldehyde 3-phosphate <-> Glycerone phosphate
   triose-phosphate isomerase (EC 5.3.1.1): Clostridium perfringens tpiA (Q8XKU1); Deinococcus radiodurans tpiA (Q9RUP5); Entamoeba histolytica TPI (O02611); Equus caballus; Escherichia coli tpiA (P0A858); Gallus gallus TPI1 (P00940); Gemmata obscuriglobus A0A0M3KL18; Helicobacter pylori tpiA (P56076); Homo sapiens TPI1 (P60174); Mus musculus Tpi1 (P17751); Nostoc punctiforme tpiA (B2JA20); Oryctolagus cuniculus TPI1 (P00939); Oryza sativa TPI (P48494); Plasmodium falciparum TPI (Q07412); Rattus norvegicus Tpi1 (P48500); Saccharomyces cerevisiae TPI1 (P00942); Streptomyces coelicolor tpiA (Q9Z520); Sulfolobus solfataricus tpiA (Q97VM8); Trypanosoma P04789, P52270; Trypanosoma brucei brucei P04789; Trypanosoma cruzi P52270; Ustilago maydis UMAG_03299 (A0A0D1DYK6)
   activators (+): Mg2+
   inhibitors (-): 2-Phosphoglycolate; ADP; AMP; ATP; Arsenate; Glycerate 3-phosphate; Phosphoenolpyruvate; Phosphoglycolohydroxamate; sn-Glycerol 3-phosphate
25. D-Glyceraldehyde 3-phosphate + Phosphate + NAD+ <-> Glycerate 1,3-bisphosphate + NADH + H+
   glyceraldehyde-3-phosphate dehydrogenase (NADP+) (EC 1.2.1.9): Pisum sativum GAPN (P81406)
   glyceraldehyde-3-phosphate dehydrogenase (phosphorylating) (EC 1.2.1.12): Aspergillus nidulans gpdA (P20445); Entamoeba histolytica; Escherichia coli gapA (P0A9B2), epd (P0A9B6); Geobacillus stearothermophilus gap (P00362); Glycine max GAPDH1 (Q9ZTG0); Hippoglossus hippoglossus; Homo sapiens GAPDH (P04406); Jaculus orientalis P80534; Mus musculus Gapdh (P16858); Oryctolagus cuniculus GAPDH (P46406); Palinurus versicolor P56649; Pinus sylvestris GAPC (P34924); Pisum sativum GAPC1 (P34922); Rattus norvegicus Gapdh (P04797); Saccharomyces cerevisiae TDH2 (P00358), TDH3 (P00359), TDH1 (P00360); Trichoderma koningii gpd1 (P17729), gpd2 (P17730); Trypanosoma brucei P10097, P22512
   glyceraldehyde-3-phosphate dehydrogenase (NADP+) (phosphorylating) (EC 1.2.1.13): Spinacia oleracea GAPA (P19866)
   inhibitors (-): 2,3-Bisphosphoglycerate; ADPribose; AMP; Dimethylglyoxal; Koningic acid; Pentalenolactone
   cofactors: Mg2+
26. D-Glyceraldehyde 3-phosphate + Phosphate + NAD+ <-> NADH + H+ + 3-Phospho-D-glyceroyl phosphate
   glyceraldehyde-3-phosphate dehydrogenase (phosphorylating) (EC 1.2.1.12): Entamoeba histolytica EHI_008200;EHI_167320;EHI_187020 (C4LVR9); Geobacillus stearothermophilus gap (P00362); Homo sapiens GAPDH (P04406); Jaculus orientalis P80534; Lactococcus lactis subsp. cremoris; Lactococcus lactis subsp. lactis; Mus musculus Gapdh (P16858); Oncorhynchus mykiss gapdh (O42259); Oryctolagus cuniculus GAPDH (P46406); Oryza sativa GAPC1 (Q0J8A4); Plasmodium falciparum; Rattus norvegicus Gapdh (P04797); Saccharomyces cerevisiae TDH2 (P00358), TDH3 (P00359), TDH1 (P00360); Spinacia oleracea; Streptococcus mutans gapC (Q8DVV3); Streptomyces arenae; Ustilago maydis GAPD (P09317); Zymomonas mobilis gap (P09316)
   glyceraldehyde-3-phosphate dehydrogenase (NAD(P)+) (phosphorylating) (EC 1.2.1.59): Bacillus subtilis gapB (O34425); Methanothermus fervidus gap (P10618); Synechocystis sp.
   glyceraldehyde-3-phosphate dehydrogenase (NADP+) (phosphorylating) (EC 1.2.1.13): Spinacia oleracea GAPB (P12860), GAPA (P19866)
   activators (+): Mg2+
   inhibitors (-): ADP; ADPribose; AMP; ATP; Phosphocreatine
27. beta-D-Fructose 6-phosphate + ATP <-> beta-D-Fructose 1,6-bisphosphate + ADP
   6-phosphofructokinase (EC 2.7.1.11): Rattus norvegicus Pfkm (P47858); Saccharomyces cerevisiae; Trypanosoma cruzi pfk (Q4E657)
   activators (+): AMP; beta-D-Fructose 2,6-bisphosphate
   cofactors: Mg2+
28. ATP + D-Fructose 6-phosphate <-> ADP + D-Fructose 1,6-bisphosphate
   6-phosphofructokinase (EC 2.7.1.11): Aeropyrum pernix APE_0012 (Q9YG89); Amycolatopsis methanolica pfkA (Q8VU09); Aspergillus niger pfkA (P78985); Bacillus licheniformis pfkA (Q65G82); Bacillus macquariensis pfkA (Q59214); Blastocladiella emersonii; Bombus atratus; Bos taurus; Canis familiaris; Chlorocebus sp.; Crassostrea virginica; Desulfurococcus amylolyticus; Dictyostelium discoideum pfkA (P90521); Dunaliella marina; Escherichia coli pfkB (P06999), pfkA (P0A796); Fasciola hepatica; Gallus gallus pfk (Q90YA3); Geobacillus stearothermophilus pfkA (P00512); Homo sapiens PFKM (P08237), PFKL (P17858), PFKP (Q01813); Kluyveromyces lactis PFK1 (Q03215), PFK2 (Q03216); Lactobacillus acidophilus pfkA (Q5FKG6); Lactobacillus casei; Lactobacillus delbrueckii subsp. bulgaricus pfkA (P80019); Lactobacillus plantarum pfkA (Q88VY1); Lactococcus lactis subsp. lactis pfkA (P0DOB6); Leishmania donovani pfk (Q9BIC6); Mus musculus Pfkl (P12382), Pfkm (P47857), Pfkp (Q9WUA3); Musa acuminata; Mustela vison; Mytilus galloprovincialis; Oncorhynchus mykiss; Oryctolagus cuniculus PFKM (P00511); Pichia pastoris PFK3 (A7MAS3), PFK1 (Q8NJU8); Plasmodium falciparum; Pseudomonas doudoroffii; Rattus norvegicus Pfkl (P30835), Pfkm (P47858), Pfkp (P47860); Ricinus communis; Saccharomyces cerevisiae PFK1 (P16861), PFK2 (P16862); Saccharomyces pastorianus; Saccharum officinarum; Schistosoma mansoni PFK (Q27778); Schizosaccharomyces pombe pfk1 (O42938); Selenastrum minutum; Spinacia oleracea PFK (A1XM06); Streptococcus thermophilus pfkA (Q9L9E3); Streptomyces coelicolor pfkA1 (O08333); Sus scrofa; Thermotoga maritima pfkA (Q9WY52); Thermus sp.; Trachemys scripta; Trypanosoma brucei brucei pfk (O15648); Trypanosoma cruzi pfk (Q4E657); Ustilago maydis UMAG_02512 (A0A0D1DZW1); Zapus hudsonius
   activators (+): 3',5'-Cyclic AMP; AMP; Ammonium sulfate; D-Fructose 2,6-bisphosphate; Fructose 2,6-bisphosphate; GDP; K+; KCl; Mg2+; Mn2+; NH4+; NH4Cl; NaCl; Phosphate; Potassium phosphate
   inhibitors (-): 1-Deoxy-D-fructose 6-phosphate; 2,3-Bisphosphoglycerate; 2,5-Anhydro-D-glucitol 6-phosphate; 2-Oxoglutarate; 2-Phospho-D-glycerate; 2-Phosphoglycolate; AMP; ATP; Adenylyl imidodiphosphate; Ammonium sulfate; Arabinose 5-phosphate; Ca2+; Citrate; Cu2+; D-Fructose; D-Fructose 1-phosphate; D-Fructose 2,6-bisphosphate; Diphosphate; Gafrinin; Glycerate 3-phosphate; Griesenin; Hycanthone; Ivalin; KCl; NaCl; Phosphate; Phosphoenolpyruvate; Vermeerin; beta,gamma-Methylene ATP; sn-Glycerol 3-phosphate
   cofactors: K+; Mg2+; Mn2+
29. beta-D-Fructose 1,6-bisphosphate <-> D-Glyceraldehyde 3-phosphate + Glycerone phosphate
   fructose-bisphosphate aldolase (EC 4.1.2.13): Oryctolagus cuniculus ALDOA (P00883); Rattus norvegicus; Saccharomyces cerevisiae